EC 2.7.1.1: hexokinase (BRENDA) (part 4 of 17)
Reaction: ATP + D-hexose = ADP + D-hexose 6-phosphate
KM in Homo sapiens: 0.7 mM for ATP (wild type enzyme, at 25°C) [Antoine 2009]; 0.76 mM for D-glucose (wild type enzyme, at 25°C, in the presence of 0.02 mM activator N-[2-amino-4-fluoro-5-[(1-methyl-1H-imidazol-2-yl)sulfanyl]benzyl]-1,3-thiazol-2-amine) [Antoine 2009]; 0.37 mM for D-glucose (wild type hexokinase II) [Ahn 2009]; 0.81 mM for ATP (wild type hexokinase II) [Ahn 2009]; 0.3 mM for ATP (wild type enzyme, in 25 mM HEPES (pH 7.1), at 25°C) [Zhang 2009c]; 0.31 mM for ATP (pH 7.1, temperature not specified in the publication, co-substrate: ATP, mutant 454-Ala) [Zelent 2011]; 0.31 mM for ATP (pH 7.1, temperature not specified in the publication, co-substrate: ATP, mutant G68V) [Zelent 2011]; 0.32 mM for ATP (pH 7.1, temperature not specified in the publication, co-substrate: ATP, mutant S64P) [Zelent 2011]; 0.35 mM for ATP (pH 7.1, temperature not specified in the publication, co-substrate: ATP, mutant A456V) [Zelent 2011]; 0.35 mM for ATP (pH 7.1, temperature not specified in the publication, co-substrate: ATP, mutant K140E) [Zelent 2011]; 0.38 mM for ATP (pH 7.1, temperature not specified in the publication, co-substrate: ATP, mutant V455M) [Zelent 2011]; 0.39 mM for ATP (pH 7.1, temperature not specified in the publication, co-substrate: ATP, mutant G68K) [Zelent 2011]; 0.4 mM for ATP (pH 7.1, temperature not specified in the publication, co-substrate: ATP, mutant M197E) [Zelent 2011]; 0.46 mM for ATP (pH 7.1, temperature not specified in the publication, co-substrate: ATP, wild-type) [Zelent 2011]; 0.48 mM for ATP (pH 7.1, temperature not specified in the publication, co-substrate: ATP, mutant V91L) [Zelent 2011]; 0.52 mM for ATP (pH 7.1, temperature not specified in the publication, co-substrate: ATP, mutant V62M) [Zelent 2011]; 0.53 mM for ATP (pH 7.1, temperature not specified in the publication, co-substrate: ATP, mutant V452L) [Zelent 2011]; 0.57 mM for ATP (pH 7.1, temperature not specified in the publication, co-substrate: ATP, mutant T65I) [Zelent 2011]; 0.58 mM for ATP (pH 7.1, temperature not specified in the publication, co-substrate: ATP, mutant Y215A) [Zelent 2011]; 0.63 mM for ATP (pH 7.1, temperature not specified in the publication, co-substrate: ATP, mutant S263P) [Zelent 2011]; 0.72 mM for ATP (pH 7.1, temperature not specified in the publication, co-substrate: ATP, mutant G72R) [Zelent 2011]; 0.75 mM for ATP (pH 7.1, temperature not specified in the publication, co-substrate: ATP, mutant C252Y) [Zelent 2011]; 0.76 mM for ATP (pH 7.1, temperature not specified in the publication, co-substrate: ATP, mutant V389L) [Zelent 2011]
KM in Homo sapiens: 0.87 mM for ATP (pH 7.1, temperature not specified in the publication, co-substrate: ATP, mutant A379T) [Zelent 2011]; 0.89 mM for ATP (pH 7.1, temperature not specified in the publication, co-substrate: ATP, mutant C213R) [Zelent 2011]; 0.92 mM for ATP (pH 7.1, temperature not specified in the publication, co-substrate: ATP, mutant Y214A) [Zelent 2011]; 1.08 mM for ATP (pH 7.1, temperature not specified in the publication, co-substrate: ATP, mutant Y214C) [Zelent 2011]; 1.31 mM for ATP (pH 7.1, temperature not specified in the publication, co-substrate: ATP, mutant M197L) [Zelent 2011]; 1.39 mM for ATP (pH 7.1, temperature not specified in the publication, co-substrate: ATP, mutant M197I) [Zelent 2011]; 1.42 mM for ATP (pH 7.1, temperature not specified in the publication, co-substrate: ATP, mutant Y214A/V452A) [Zelent 2011]; 1.5 mM for ATP (pH 7.1, temperature not specified in the publication, co-substrate: ATP, mutant E442K) [Zelent 2011]; 1.53 mM for ATP (pH 7.1, temperature not specified in the publication, co-substrate: ATP, mutant K414E) [Zelent 2011]; 1.59 mM for ATP (pH 7.1, temperature not specified in the publication, co-substrate: ATP, mutant S64Y) [Zelent 2011]; 2.08 mM for ATP (pH 7.1, temperature not specified in the publication, co-substrate: ATP, mutant P417R) [Zelent 2011]; 2.71 mM for ATP (pH 7.1, temperature not specified in the publication, co-substrate: ATP, mutant M197I/A379T) [Zelent 2011]; 3.32 mM for ATP (pH 7.1, temperature not specified in the publication, co-substrate: ATP, mutant M298K) [Zelent 2011]; 12.6 mM for ATP (pH 7.1, temperature not specified in the publication, co-substrate: ATP, mutant S336L) [Zelent 2011]; 0.00000023 mM for ATP (wild-type in the presence of 20-30% glycerol, pH and temperature not specified in the publication) [Zelent 2012]; 0.0000003 mM for ATP (mutant W99R/W257F in the presence of 20-30% glycerol, pH and temperature not specified in the publication) [Zelent 2012]; 0.00000035 mM for ATP (wild-type in the presence of 20-30% glycerol and in the presence of 20 microM glucokinase activator drug (GKA), pH and temperature not specified in the publication) [Zelent 2012]; 0.00000046 mM for ATP (wild-type, pH and temperature not specified in the publication) [Zelent 2012]; 0.00000049 mM for ATP (mutant W99R/W257F in the presence of 20 microM glucokinase activator drug (GKA), pH and temperature not specified in the publication) [Zelent 2012]; 0.00000055 mM for ATP (mutant W99R/W257F in the presence of 20-30% glycerol and in the presence of 20 microM glucokinase activator drug (GKA), pH and temperature not specified in the publication) [Zelent 2012]
KM in Homo sapiens: 0.00000057 mM for ATP (wild-type in the presence of 20 microM glucokinase activator drug (GKA), pH and temperature not specified in the publication) [Zelent 2012]; 0.00000071 mM for ATP (mutant W167F/W257F in the presence of 20-30% glycerol, pH and temperature not specified in the publication) [Zelent 2012]; 0.00000071 mM for ATP (mutant W99R/W167F in the presence of 20-30% glycerol, pH and temperature not specified in the publication) [Zelent 2012]; 0.00000078 mM for ATP (mutant W99R/W257F, pH and temperature not specified in the publication) [Zelent 2012]; 0.00000109 mM for ATP (mutant W167F/W257F in the presence of 20-30% glycerol and in the presence of 20 microM glucokinase activator drug (GKA), pH and temperature not specified in the publication) [Zelent 2012]; 0.00000143 mM for ATP (mutant W167F/W257F in the presence of 20 microM glucokinase activator drug (GKA), pH and temperature not specified in the publication) [Zelent 2012]; 0.00000143 mM for ATP (mutant W99R/W167F in the presence of 20-30% glycerol and in the presence of 20 microM glucokinase activator drug (GKA), pH and temperature not specified in the publication) [Zelent 2012]; 0.00000163 mM for ATP (mutant W167F/W257F, pH and temperature not specified in the publication) [Zelent 2012]; 0.00000294 mM for ATP (mutant W99R/W167F in the presence of 20 microM glucokinase activator drug (GKA), pH and temperature not specified in the publication) [Zelent 2012]; 0.00000335 mM for ATP (mutant W99R/W167F, pH and temperature not specified in the publication) [Zelent 2012]; 0.04 mM for ATP (wild-type, 37°C, pH not specified in the puclication. Kinetic constants at high and low concentrations of the fixed substrate: 0.5 mM D-glucose) [Molnes 2011]; 0.16 mM for ATP (wild-type, 37°C, pH not specified in the puclication) [Molnes 2011]; 0.16 mM for ATP (wild-type, 37°C, pH not specified in the puclication. Kinetic constants at high and low concentrations of the fixed substrate: 60 mM D-glucose) [Molnes 2011]; 0.24 mM for ATP (mutant L146R, 37°C, pH not specified in the puclication) [Molnes 2011]; 0.2 mM for ATP (deletion mutant lacking residues 66-71, pH 7.6, 25 °C) [Martinez 2014]; 0.2 mM for ATP (deletion mutant lacking residues 68-71, pH 7.6, 25 °C) [Martinez 2014]; 0.29 mM for ATP (deletion mutant lacking residue 71, pH 7.6, 25 °C) [Martinez 2014]; 0.3 mM for ATP (deletion mutant lacking residues 67-71, pH 7.6, 25 °C) [Martinez 2014]; 0.5 mM for ATP (mutant S64R/E67D/S69T, K0.5 value, Hill coefficient 1.7, pH 7.6, 25 °C) [Martinez 2014]
KM in Homo sapiens: 0.5 mM for ATP (wild-type, pH 7.6, 25 °C) [Martinez 2014]; 1.2 mM for ATP (deletion mutant lacking residues 70-71, pH 7.6, 25 °C) [Martinez 2014]; 2.5 mM for D-glucose (deletion mutant lacking residues 68-71, K0.5 value, Hill coefficient 1.2, pH 7.6, 25 °C) [Martinez 2014]; 3.1 mM for D-glucose (deletion mutant lacking residue 71, K0.5 value, Hill coefficient 1.5, pH 7.6, 25 °C) [Martinez 2014]; 3.2 mM for D-glucose (deletion mutant lacking residues 67-71, K0.5 value, Hill coefficient 1.1, pH 7.6, 25 °C) [Martinez 2014]; 3.3 mM for D-glucose (mutant S64R/E67D/S69T, K0.5 value, Hill coefficient 1.7, pH 7.6, 25 °C) [Martinez 2014]; 3.6 mM for D-glucose (deletion mutant lacking residues 66-71, K0.5 value, Hill coefficient 1.2, pH 7.6, 25 °C) [Martinez 2014]; 6.3 mM for D-glucose (wild-type, K0.5 value, Hill coefficient 1.8, pH 7.6, 25 °C) [Martinez 2014]; 10.6 mM for D-glucose (deletion mutant lacking residues 70-71, K0.5 value, Hill coefficient 1.3, pH 7.6, 25 °C) [Martinez 2014]
kcat in Homo sapiens: 6000/min, wild-type and nonaggregating interface mutant hexokinase I [Aleshin 1999]; 29 s-1 for 2-deoxy-D-glucose (wild-type enzyme) [Heredia 2006]; 38 s-1 for D-glucose (wild-type enzyme) [Heredia 2006]; 39 s-1 for D-glucose (mutant enzyme Y214C) [Heredia 2006]; as the temperature is raised from 30°C to 47.5°C kcat decreases, falling to about 10 per sec (by 80%) at 50°C [Gloyn 2005]; 4.92 s-1 for ATP (mutant enzyme V62E) [Gloyn 2005]; 6.42 s-1 for ATP (mutant enzyme V62K) [Gloyn 2005]; 14.9 s-1 for ATP (mutant enzyme V62Q) [Gloyn 2005]; 25.7 s-1 for ATP (mutant enzyme V62T) [Gloyn 2005]; 33.7 s-1 for ATP (mutant enzyme V62F) [Gloyn 2005]; 43.1 s-1 for ATP (mutant enzyme V62A) [Gloyn 2005]; 53.6 s-1 for ATP (mutant enzyme V62M) [Gloyn 2005]; 59.9 s-1 for ATP (mutant enzyme V62L) [Gloyn 2005]; 62.3 s-1 for ATP (wild-type enzyme) [Gloyn 2005]; 24 s-1 for D-glucose (mutant enzyme G72R, at 30°C, in 100 mM Tris and 125 mM KCl, pH 7.4, in the presence of 14 mM beta-mercaptoethanol or 5 mM dithiothreitol) [Sun 2009]; 34 s-1 for D-glucose (mutant enzyme G72R, at 37°C, in 100 mM Tris and 125 mM KCl, pH 7.4, in the presence of 14 mM beta-mercaptoethanol or 5 mM dithiothreitol) [Sun 2009]; 54 s-1 for D-glucose (mutant enzyme V62M, at 30°C, in 100 mM Tris and 125 mM KCl, pH 7.4, in the presence of 14 mM beta-mercaptoethanol or 5 mM dithiothreitol) [Sun 2009]; 61 s-1 for D-glucose (mutant enzyme V62M, at 37°C, in 100 mM Tris and 125 mM KCl, pH 7.4, in the presence of 14 mM beta-mercaptoethanol or 5 mM dithiothreitol) [Sun 2009]; 74 s-1 for D-glucose (wild type enzyme, at 30°C, in 100 mM Tris and 125 mM KCl, pH 7.4, in the presence of 14 mM beta-mercaptoethanol or 5 mM dithiothreitol) [Sun 2009]; 101 s-1 for D-glucose (wild type enzyme, at 37°C, in 100 mM Tris and 125 mM KCl, pH 7.4, in the presence of 14 mM beta-mercaptoethanol or 5 mM dithiothreitol) [Sun 2009]; 54 s-1 for ATP (wild type enzyme, at 25°C) [Antoine 2009]; 64 s-1 for D-glucose (wild type enzyme, at 25°C, in the presence of 0.02 mM activator N-[2-amino-4-fluoro-5-[(1-methyl-1H-imidazol-2-yl)sulfanyl]benzyl]-1,3-thiazol-2-amine) [Antoine 2009]; 75 s-1 for D-glucose (wild type enzyme, at 25°C, in the presence of 0.02 mM activator LY-2121260) [Antoine 2009]; 0.00091 s-1 for D-glucose (mutant enzyme D205A, kcat less than 0.00091 s-1) [Larion 2009]; 0.18 s-1 for D-glucose (truncated enzyme with removed helix alpha13) [Larion 2009]; 29 s-1 for D-glucose (wild type enzyme) [Larion 2009]; 37 s-1 for D-glucose (glucokinase with C-terminal 5 alanine addition) [Larion 2009]
kcat in Homo sapiens: 38 s-1 for D-glucose (glucokinase with C-terminal 10 alanine addition) [Larion 2009]; 17.4 s-1 for D-glucose (mutant enzyme W167F, in 25 mM HEPES (pH 7.4), at 37°C) [Molnes 2008]; 42.1 s-1 for D-glucose (mutant enzyme W257F, in 25 mM HEPES (pH 7.4), at 37°C) [Molnes 2008]; 46.8 s-1 for D-glucose (mutant enzyme W99F, in 25 mM HEPES (pH 7.4), at 37°C) [Molnes 2008]; 60.4 s-1 for D-glucose (wild type enzyme, in 25 mM HEPES (pH 7.4), at 37°C) [Molnes 2008]; 2.46 s-1 for D-glucose (pH 7.1, temperature not specified in the publication, co-substrate: ATP, mutant S336L) [Zelent 2011]; 17.7 s-1 for D-glucose (pH 7.1, temperature not specified in the publication, co-substrate: ATP, mutant M197E) [Zelent 2011]; 19.9 s-1 for D-glucose (pH 7.1, temperature not specified in the publication, co-substrate: ATP, mutant K414E) [Zelent 2011]; 22.6 s-1 for D-glucose (pH 7.1, temperature not specified in the publication, co-substrate: ATP, mutant T65I) [Zelent 2011]; 23.1 s-1 for D-glucose (pH 7.1, temperature not specified in the publication, co-substrate: ATP, mutant Y214A/V452A) [Zelent 2011]; 29.3 s-1 for D-glucose (pH 7.1, temperature not specified in the publication, co-substrate: ATP, mutant C252Y) [Zelent 2011]; 29.8 s-1 for D-glucose (pH 7.1, temperature not specified in the publication, co-substrate: ATP, mutant G72R) [Zelent 2011]; 37.7 s-1 for D-glucose (pH 7.1, temperature not specified in the publication, co-substrate: ATP, mutant M298K) [Zelent 2011]; 40 s-1 for D-glucose (pH 7.1, temperature not specified in the publication, co-substrate: ATP, mutant K140E) [Zelent 2011]; 43.2 s-1 for D-glucose (pH 7.1, temperature not specified in the publication, co-substrate: ATP, mutant G68K) [Zelent 2011]; 44.6 s-1 for D-glucose (pH 7.1, temperature not specified in the publication, co-substrate: ATP, mutant S263P) [Zelent 2011]; 44.7 s-1 for D-glucose (pH 7.1, temperature not specified in the publication, co-substrate: ATP, mutant Y215A) [Zelent 2011]; 47.2 s-1 for D-glucose (pH 7.1, temperature not specified in the publication, co-substrate: ATP, mutant V62M) [Zelent 2011]; 48.3 s-1 for D-glucose (pH 7.1, temperature not specified in the publication, co-substrate: ATP, mutant P417R) [Zelent 2011]; 50 s-1 for D-glucose (pH 7.1, temperature not specified in the publication, co-substrate: ATP, mutant C213R) [Zelent 2011]; 50.2 s-1 for D-glucose (pH 7.1, temperature not specified in the publication, co-substrate: ATP, mutant M197I/A379T) [Zelent 2011]; 52.2 s-1 for D-glucose (pH 7.1, temperature not specified in the publication, co-substrate: ATP, mutant 454-Ala) [Zelent 2011]
kcat in Homo sapiens: 52.6 s-1 for D-glucose (pH 7.1, temperature not specified in the publication, co-substrate: ATP, mutant E442K) [Zelent 2011]; 58.1 s-1 for D-glucose (pH 7.1, temperature not specified in the publication, co-substrate: ATP, mutant M197I) [Zelent 2011]; 60.6 s-1 for D-glucose (pH 7.1, temperature not specified in the publication, co-substrate: ATP, mutant V91L) [Zelent 2011]; 61.2 s-1 for D-glucose (pH 7.1, temperature not specified in the publication, co-substrate: ATP, mutant A379T) [Zelent 2011]; 61.8 s-1 for D-glucose (pH 7.1, temperature not specified in the publication, co-substrate: ATP, mutant V455M) [Zelent 2011]; 62.6 s-1 for D-glucose (pH 7.1, temperature not specified in the publication, co-substrate: ATP, mutant M197L) [Zelent 2011]; 62.7 s-1 for D-glucose (pH 7.1, temperature not specified in the publication, co-substrate: ATP, mutant G68V) [Zelent 2011]; 62.8 s-1 for D-glucose (pH 7.1, temperature not specified in the publication, co-substrate: ATP, wild-type) [Zelent 2011]; 65.3 s-1 for D-glucose (pH 7.1, temperature not specified in the publication, co-substrate: ATP, mutant Y214C) [Zelent 2011]; 65.6 s-1 for D-glucose (pH 7.1, temperature not specified in the publication, co-substrate: ATP, mutant A456V) [Zelent 2011]; 67.1 s-1 for D-glucose (pH 7.1, temperature not specified in the publication, co-substrate: ATP, mutant V389L) [Zelent 2011]; 83.3 s-1 for D-glucose (pH 7.1, temperature not specified in the publication, co-substrate: ATP, mutant S64P) [Zelent 2011]; 114 s-1 for D-glucose (pH 7.1, temperature not specified in the publication, co-substrate: ATP, mutant S64Y) [Zelent 2011]; 117 s-1 for D-glucose (pH 7.1, temperature not specified in the publication, co-substrate: ATP, mutant Y214A) [Zelent 2011]; 122 s-1 for D-glucose (pH 7.1, temperature not specified in the publication, co-substrate: ATP, mutant V452L) [Zelent 2011]; 5.9 s-1 for beta-D-glucose (co-substrate: ATP, mutant W99R/W167F in the presence of 20-30% glycerol and in the presence of 20 microM glucokinase activator drug (GKA), pH and temperature not specified in the publication) [Zelent 2012]; 6.1 s-1 for beta-D-glucose (co-substrate: ATP, mutant W167F/W257F in the presence of 20-30% glycerol, pH and temperature not specified in the publication) [Zelent 2012]; 6.37 s-1 for beta-D-glucose (co-substrate: ATP, mutant W99R/W167F in the presence of 20-30% glycerol, pH and temperature not specified in the publication) [Zelent 2012]; 8.47 s-1 for beta-D-glucose (co-substrate: ATP, mutant W167F/W257F, pH and temperature not specified in the publication) [Zelent 2012]
kcat in Homo sapiens: 9.43 s-1 for beta-D-glucose (co-substrate: ATP, mutant W167F/W257F in the presence of 20-30% glycerol and in the presence of 20 microM glucokinase activator drug (GKA), pH and temperature not specified in the publication) [Zelent 2012]; 11.1 s-1 for beta-D-glucose (co-substrate: ATP, mutant W99R/W167F in the presence of 20 microM glucokinase activator drug (GKA), pH and temperature not specified in the publication) [Zelent 2012]; 12.4 s-1 for beta-D-glucose (co-substrate: ATP, mutant W99R/W167F, pH and temperature not specified in the publication) [Zelent 2012]; 12.7 s-1 for beta-D-glucose (co-substrate: ATP, mutant W167F/W257F in the presence of 20 microM glucokinase activator drug (GKA), pH and temperature not specified in the publication) [Zelent 2012]; 26.2 s-1 for beta-D-glucose (co-substrate: ATP, mutant W99R/W257F in the presence of 20-30% glycerol, pH and temperature not specified in the publication) [Zelent 2012]; 37.7 s-1 for beta-D-glucose (co-substrate: ATP, wild-type in the presence of 20-30% glycerol, pH and temperature not specified in the publication) [Zelent 2012]; 38.9 s-1 for beta-D-glucose (co-substrate: ATP, mutant W99R/W257F in the presence of 20-30% glycerol and in the presence of 20 microM glucokinase activator drug (GKA), pH and temperature not specified in the publication) [Zelent 2012]; 60.5 s-1 for beta-D-glucose (co-substrate: ATP, wild-type in the presence of 20-30% glycerol and in the presence of 20 microM glucokinase activator drug (GKA), pH and temperature not specified in the publication) [Zelent 2012]; 69.9 s-1 for beta-D-glucose (co-substrate: ATP, mutant W99R/W257F, pH and temperature not specified in the publication) [Zelent 2012]; 83.7 s-1 for beta-D-glucose (co-substrate: ATP, wild-type, pH and temperature not specified in the publication) [Zelent 2012]; 91.3 s-1 for beta-D-glucose (co-substrate: ATP, mutant W99R/W257F in the presence of 20 microM glucokinase activator drug (GKA), pH and temperature not specified in the publication) [Zelent 2012]; 166 s-1 for beta-D-glucose (co-substrate: ATP, wild-type in the presence of 20 microM glucokinase activator drug (GKA), pH and temperature not specified in the publication) [Zelent 2012]; 0.007 s-1 for D-glucose (mutant T228M, 37°C, pH not specified in the puclication) [Molnes 2011]; 0.61 s-1 for ATP (mutant L146R, 37°C, pH not specified in the puclication) [Molnes 2011]; 0.7 s-1 for ATP (wild-type, 37°C, pH not specified in the puclication. Kinetic constants at high and low concentrations of the fixed substrate: 0.5 mM D-glucose) [Molnes 2011]
kcat in Homo sapiens: 0.77 s-1 for D-glucose (mutant L146R, 37°C, pH not specified in the puclication) [Molnes 2011]; 67.6 s-1 for D-glucose (wild-type, 37°C, pH not specified in the puclication) [Molnes 2011]; 68.4 s-1 for ATP (wild-type, 37°C, pH not specified in the puclication) [Molnes 2011]; 68.4 s-1 for ATP (wild-type, 37°C, pH not specified in the puclication. Kinetic constants at high and low concentrations of the fixed substrate: 60 mM D-glucose) [Molnes 2011]; 0.026 s-1 for D-glucose (deletion mutant lacking residues 68-71, pH 7.6, 25 °C) [Martinez 2014]; 0.037 s-1 for D-glucose (deletion mutant lacking residues 66-71, pH 7.6, 25 °C) [Martinez 2014]; 0.042 s-1 for D-glucose (deletion mutant lacking residues 67-71, pH 7.6, 25 °C) [Martinez 2014]; 29 s-1 for D-glucose (deletion mutant lacking residues 70-71, pH 7.6, 25 °C) [Martinez 2014]; 33 s-1 for D-glucose (deletion mutant lacking residue 71, pH 7.6, 25 °C) [Martinez 2014]; 40.1 s-1 for D-glucose (wild-type, pH 7.6, 25 °C) [Martinez 2014]; 56 s-1 for D-glucose (mutant S64R/E67D/S69T, K0.5 value, Hill coefficient 1.7, pH 7.6, 25 °C) [Martinez 2014]
kcat/KM in Homo sapiens: 0.01 mM-1 s-1 for D-glucose (deletion mutant lacking residues 66-71, pH 7.6, 25 °C) [Martinez 2014]; 0.011 mM-1 s-1 for D-glucose (deletion mutant lacking residues 68-71, pH 7.6, 25 °C) [Martinez 2014]; 0.013 mM-1 s-1 for D-glucose (deletion mutant lacking residues 67-71, pH 7.6, 25 °C) [Martinez 2014]; 2.7 mM-1 s-1 for D-glucose (deletion mutant lacking residues 70-71, pH 7.6, 25 °C) [Martinez 2014]; 6.3 mM-1 s-1 for D-glucose (wild-type, pH 7.6, 25 °C) [Martinez 2014]; 11 mM-1 s-1 for D-glucose (deletion mutant lacking residue 71, pH 7.6, 25 °C) [Martinez 2014]
Specific activity in Homo sapiens: 58.2 µmol/min/mg (recombinant hexokinase I expressed in E. coli) [Liu 1991]; 22.2 µmol/min/mg (at 25°C, pH 7.2, hexokinase from erythrocytes) [Haritos 1986]; 37 µmol/min/mg (hexokinase from blood, at 25°C) [Haritos 1981]; 58 µmol/min/mg (hexokinase from heart, at 25°C, pH 7.2) [Haritos 1981]; 150 µmol/min/mg (hexokinase from heart, at 25°C, pH 8) [Haritos 1981]; 0.55-1.95 µmol/min/mg (hexokinases Ia, Ib and Ic from adult erythrocytes, at 37°C, pH 7.2) [Stocchi 1982]; 1.43-2.22 µmol/min/mg (hexokinases Ia, Ib and Ic from umbilical cord blood, at 37°C, pH 7.2) [Stocchi 1982]; 192.5 µmol/min/mg (at 37°C) [Magnani 1988]; 60-61 µmol/min/mg (wild-type and nonaggregating interface mutant hexokinase I, pH 7.8) [Aleshin 1999]; 36 µmol/min/mg (catalytically active recombinant carboxyl-domain of hexokinase type III, at 37°C, pH 8.1) [Palma 1996]; the first 11 N-terminal amino acids influence the specific activity of HK [Bianchi 1998]; 2 µmol/min/mg (unpurified recombinant HK I and 50 kDa C-terminal half of HK I, at 22°C) [Bianchi 1998]; 3.8 µmol/min/mg (unpurified recombinant HK-11aa, a truncated HK I form lacking the first 11 amino acids, at 22°C) [Bianchi 1998]; 144 µmol/min/mg (purified recombinant HK I, at 22°C) [Bianchi 1998]; 180 µmol/min/mg (purified recombinant HK-11aa, a truncated HK I form lacking the first 11 amino acids, at 22°C) [Bianchi 1998]; 35.7 µmol/min/mg (D-mannose as substrate) [Sener 1996]; 38.1 µmol/min/mg (D-glucose as substrate) [Sener 1996]; 98.7 µmol/min/mg (D-fructose as substrate) [Sener 1996]; 0.34 µmol/min/mg (S151G, D-mannose as substrate) [Xu 1995]; 0.6 µmol/min/mg (S151G, D-glucose as substrate) [Xu 1995]; 1.4 µmol/min/mg (N166R-S151A, D-mannose as substrate) [Xu 1995]; 2 µmol/min/mg (N166R-S151A, D-glucose as substrate) [Xu 1995]; 2.16 µmol/min/mg (S151C, D-mannose as substrate) [Xu 1995]; 3.18 µmol/min/mg (S151G, D-fructose as substrate) [Xu 1995]; 3.32 µmol/min/mg (S151A, D-mannose as substrate) [Xu 1995]; 4.1 µmol/min/mg (S151A, 2-deoxy-D-glucose as substrate) [Xu 1995]; 6 µmol/min/mg (S151C, D-glucose as substrate) [Xu 1995]; 6.6 µmol/min/mg (S151A, D-glucose as substrate) [Xu 1995]; 9.12 µmol/min/mg (S151C, D-fructose as substrate) [Xu 1995]; 14.5 µmol/min/mg (N166R-S151A, D-fructose as substrate) [Xu 1995]; 23.8 µmol/min/mg (S151A, D-fructose as substrate) [Xu 1995]; 60.8 µmol/min/mg (N166R, D-mannose as substrate) [Xu 1995]; 68 µmol/min/mg (wild-type, D-mannose and 2-deoxy-D-glucose as substrate) [Xu 1995]
Specific activity in Homo sapiens: 80 µmol/min/mg (wild-type and N166R, D-glucose as substrate) [Xu 1995]; 122 µmol/min/mg (wild-type, D-fructose as substrate) [Xu 1995]; 310 µmol/min/mg (N166R, D-fructose as substrate) [Xu 1995]; Vmax of wild-type and mutant enzymes [Marotta 2005]
Function in Homo sapiens: malfunction (defect in the activation of glucokinase is potential contributing factor to the dysregulation of hepatic glucose metabolism in type 2 diabetes) [Agius 2008]; malfunction (heterozygous or homozygous loss of function in the glucokinase gene causes either mild diabetes (maturity onset diabetes of the young type 2 [MODY2]) or severe neo-natal onset diabetes, respectively) [Coghlan 2008]; physiological function (glucokinase regulates glucose storage and disposal in the liver, altered glucokinase regulation in liver enhances glycolytic flux, promoting hepatic glucose metabolism and elevating concentrations of malonyl-CoA, a substrate for de novo lipogenesis) [Beer 2009]; malfunction (heterozygous inactivating mutations in glucokinase cause maturity-onset diabetes of the young (MODY) subtype glucokinase, characterized by mild fasting hyperglycemia) [Osbak 2009]; physiological function (glucokinase is a key regulatory enzyme in the pancreatic beta-cell, it plays a crucial role in the regulation of insulin secretion and has been termed the glucose sensor in pancreatic beta-cells) [Osbak 2009]; malfunction (depletion of HK2 in GBM cells restores oxidative glucose metabolism and increases sensitivity to cell death inducers such as radiation and temozolomide. Intracranial xenografts of HK2-depleted GBM cells shows decreased proliferation and angiogenesis, but increased invasion, as well as diminished expression of hypoxia inducible factor 1alpha and vascular endothelial growth factor) [Wolf 2011]; metabolism (hexokinase II serves as a hinge that connects the Src/AKT pathway with glycolysis and anoikis) [Heneberg 2019]; metabolism (hexokinase III overexpression in O/N starved cells increases cell survival following H2O2 application and increases ATP levels both before and after challenge with 0.5 mM H2O2. The overexpression of hexokinase III in H2O2-treated cells also decreases the mitochondrial superoxide levels) [Heneberg 2019]; physiological function (hexokinase III plays a role in hypoxia) [Heneberg 2019]; physiological function (the antioxidant function of hexokinase II is independent of its enzymatic activity) [Heneberg 2019]; metabolism (glucokinase contributes to the reprogramming of energy metabolism in cancer cells. Activating glucokinase variations substantially increase affinity of the enzyme to glucose, disrupt the otherwise characteristic sigmoidal response to glucose and/or prolong the enzyme half-life. This, combined, facilitates glucose phosphorylation, thus supporting glycolysis and associated pathways) [Tesinsky 2019]
Function in Homo sapiens: drug target (the enzyme is a promising target for cancer therapy) [Liu 2020]; drug target (the identification of structural and biochemical differences between HK2 and other human hexokinase isozymes could potentially be used in the development of new anticancer therapies) [Nawaz 2018]; metabolism (the high proliferation rate of tumor cells demands high energy and metabolites that are sustained by a high glycolytic flux known as the Warburg effect. The activation and further metabolism of glucose is initiated by hexokinase, a focal point of metabolic regulation) [Nawaz 2018]; physiological function (hexokinase 2 is overexpressed in all aggressive tumors and predominantly found on the outer mitochondrial membrane, where interactions through its N-terminus initiates and maintains tumorigenesis) [Nawaz 2018]; drug target (glucokinase activators are being developed for the treatment of type 2 diabetes mellitus. Glucokinase activators have risks of hypoglycemia caused by over-activation of glucokinase in islet cells and dyslipidemia caused by over-activation of intrahepatic glucokinase. In the effort to mitigate risks of hypoglycemia and dyslipidemia while maintaining the promising efficacy of glucokinase activator. tert-Butyl (S)-2-(3-(4-(azetidine-1-carbonyl)phenoxy)-5-((1-methoxypropan-2-yl)oxy)benzamido)-6,7-dihydrothiazolo[5,4-c]pyridine-5(4H)-carboxylate shows a good balance between in vitro potency and enzyme kinetic parameters, and protects beta-cells from streptozotocin-induced apoptosis. Chronic treatment of this compound demonstrates its potent activity in regulation of glucose homeostasis and low risk of dyslipidemia with diabetic db/db mice in oral glucose tolerance test. Acute treatment of this compound does not induce hypoglycemia in C57BL/6J mice even at 200 mg/kg via oral administration) [Wang 2017a]; metabolism (rate-limiting enzyme in the first step of glycolysis pathway) [Bao 2018]; physiological function (the enzyme is important during pregnancy in the regulation of glucose homeostasis) [Khan 2018]; malfunction (knockdown of hexokinase 2 or pharmacological inhibition of hexokinase 2 activity with Lonidamine decreased TGF-beta-stimulated fibrogenic processes, including profibrotic gene expression, cell migration, colony formation, and activation of the transcription factors YAP and TAZ, with no apparent effect on cellular viability) [Yin 2019]; metabolism (hexokinase 2 couples glycolysis with the profibrotic actions of TGF-beta) [Yin 2019]
Expression in Homo sapiens: up-regulated (in contrast to normal brain and low-grade gliomas, which express predominantly HK1, human glioblastoma multiforme show show increased HK2 expression) [Wolf 2011]; down-regulated (when oroxylin A, isolated from Scutellaria baicalensis and Oroxylum indicum, is applied to two breast carcinoma cell lines, it decreases hexokinase II expression and causes detachment of the enzyme from the mitochondria, thereby inhibiting glycolysis and decreasing ATP levels) [Heneberg 2019]

References:
[Liu 1991] Liu, F.; Dong, Q.; Myers, A.M.; Fromm, H.J. Expression of human brain hexokinase in Escherichia coli: Purification and characterization of the expressed enzyme (1991), Biochem. Biophys. Res. Commun., 177, 305-311.
[Haritos 1986] Haritos, A.A.; Rosemeyer, M.A. Purification and physical properties of hexokinase from human erythrocytes (1986), Biochim. Biophys. Acta, 873, 335-339.
[Haritos 1981] Haritos, A.A.; Rosemeyer, M.A. The purification and properties of human hexokinase (1981), Biochem. Soc. Trans., 9, 245.
[Stocchi 1982] Stocchi, V.; Magnani, M.; Canestrari, F.; Dacha, M.; Fornaini, G. Multiple forms of human red blood cell hexokinase. Preparation, characterization, and age dependence (1982), J. Biol. Chem., 257, 2357-2364.
[Magnani 1988] Magnani, M.; Stocchi, V.; Serafini, G.; Chiarantini, L.; Fornaini, G. Purification, properties, and evidence for two subtypes of human placenta hexokinase type I (1988), Arch. Biochem. Biophys., 260, 388-399.
[Aleshin 1999] Aleshin, A.E.; Malfois, M.; Liu, X.; Kim, C.S.; Fromm, H.J.; Honzatko, R.B.; Koch, M.H.J.; Svergun, D.I. Nonaggregating mutant of recombinant human hexokinase I exhibits wild-type kinetics and rod-like conformations in solution (1999), Biochemistry, 38, 8359-8366.
[Palma 1996] Palma, F.; Agostini, D.; Mason, P.; Dacha, M.; Piccoli, G.; Biagiarelli, B.; Fiorani, M.; Stocchi, V. Purification and characterization of the carboxyl-domain of human hexokinase type III expressed as fusion protein (1996), Mol. Cell. Biochem., 155, 23-29.
[Bianchi 1998] Bianchi, M.; Serafini, G.; Bartolucci, E.; Giammarini, C.; Magnani, M. Enzymatic properties of overexpressed human hexokinase fragments (1998), Mol. Cell. Biochem., 189, 185-193.
[Sener 1996] Sener, A.; Malaisse, W.J. Kinetics and specificity of human B-cell glucokinase: relevance to hexose-induced insulin release (1996), Biochim. Biophys. Acta, 1312, 73-78.
[Xu 1995] Xu, L.Z.; Harrison, R.W.; Weber, I.T.; Pilkis, S.J. Human beta-cell glucokinase. Dual role of Ser-151 in catalysis and hexose affinity (1995), J. Biol. Chem., 270, 9939-9946.
[Marotta 2005] Marotta, D.E.; Anand, G.R.; Anderson, T.A.; Miller, S.P.; Okar, D.A.; Levitt, D.G.; Lange, A.J. Identification and characterization of the ATP-binding site in human pancreatic glucokinase (2005), Arch. Biochem. Biophys., 436, 23-31.
[Heredia 2006] Heredia, V.V.; Thomson, J.; Nettleton, D.; Sun, S. Glucose-induced conformational changes in glucokinase mediate allosteric regulation: transient kinetic analysis (2006), Biochemistry, 45, 7553-7562.
[Gloyn 2005] Gloyn, A.L.; Odili, S.; Zelent, D.; Buettger, C.; Castleden, H.A.; Steele, A.M.; Stride, A.; Shiota, C.; Magnuson, M.A.; Lorini, R.; dAnnunzio, G.; Stanley, C.A.; Kwagh, J.; van Schaftingen, E.; Veiga-da-Cunha, M.; Barbetti, F.; Dunten, P.; Han, Y.; Grimsby, J.; Taub, R.; Ellard, S.; Hattersley, A.T. Insights into the structure and regulation of glucokinase from a novel mutation (V62M), which causes maturity-onset diabetes of the young (2005), J. Biol. Chem., 280, 14105-14113.
[Agius 2008] Agius, L. Glucokinase and molecular aspects of liver glycogen metabolism (2008), Biochem. J., 414, 1-18.
[Sun 2009] Sun, S. Biochemical characterization of MODY2 glucokinase variants V62M and G72R reveals reduced enzymatic activities relative to wild-type (2009), Biochemistry, 48, 2514-2521.
[Antoine 2009] Antoine, M.; Boutin, J.A.; Ferry, G. Binding kinetics of glucose and allosteric activators to human glucokinase reveal multiple conformational states (2009), Biochemistry, 48, 5466-5482.
[Larion 2009] Larion, M.; Miller, B.G. 23-Residue C-terminal alpha-helix governs kinetic cooperativity in monomeric human glucokinase (2009), Biochemistry, 48, 6157-6165.
[Ahn 2009] Ahn, K.J.; Kim, J.; Yun, M.; Park, J.H.; Lee, J.D. Enzymatic properties of the N- and C-terminal halves of human hexokinase II (2009), BMB Rep., 42, 350-355.
[Coghlan 2008] Coghlan, M.; Leighton, B. Glucokinase activators in diabetes management (2008), Expert Opin. Investig. Drugs, 17, 145-167.
[Molnes 2008] Molnes, J.; Bjorkhaug, L.; Sovik, O.; Njolstad, P.R.; Flatmark, T. Catalytic activation of human glucokinase by substrate binding: residue contacts involved in the binding of D-glucose to the super-open form and conformational transitions (2008), FEBS J., 275, 2467-2481.
[Beer 2009] Beer, N.L.; Tribble, N.D.; McCulloch, L.J.; Roos, C.; Johnson, P.R.; Orho-Melander, M.; Gloyn, A.L. The P446L variant in GCKR associated with fasting plasma glucose and triglyceride levels exerts its effect through increased glucokinase activity in liver (2009), Hum. Mol. Genet., 18, 4081-4088.
[Osbak 2009] Osbak, K.K.; Colclough, K.; Saint-Martin, C.; Beer, N.L.; Bellanne-Chantelot, C.; Ellard, S.; Gloyn, A.L. Update on mutations in glucokinase (GCK), which cause maturity-onset diabetes of the young, permanent neonatal diabetes, and hyperinsulinemic hypoglycemia (2009), Hum. Mutat., 30, 1512-1526.
[Zhang 2009c] Zhang, J.; Li, C.; Shi, T.; Chen, K.; Shen, X.; Jiang, H. Lys169 of human glucokinase is a determinant for glucose phosphorylation: implication for the atomic mechanism of glucokinase catalysis (2009), PLoS ONE, 4, e6304.
[Zelent 2011] Zelent, B.; Odili, S.; Buettger, C.; Zelent, D.K.; Chen, P.; Fenner, D.; Bass, J.; Stanley, C.; Laberge, M.; Vanderkooi, J.M.; Sarabu, R.; Grimsby, J.; Matschinsky, F.M. Mutational analysis of allosteric activation and inhibition of glucokinase (2011), Biochem. J., 440, 203-215.
[Zelent 2012] Zelent, B.; Buettger, C.; Grimsby, J.; Sarabu, R.; Vanderkooi, J.M.; Wand, A.J.; Matschinsky, F.M. Thermal stabilty of glucokinase (GK) as influenced by the substrate glucose, an allosteric glucokinase activator drug (GKA) and the osmolytes glycerol and urea (2012), Biochim. Biophys. Acta, 1824, 769-784.
[Molnes 2011] Molnes, J.; Teigen, K.; Aukrust, I.; Bjorkhaug, L.; Sovik, O.; Flatmark, T.; Njolstad, P.R. Binding of ATP at the active site of human pancreatic glucokinase--nucleotide-induced conformational changes with possible implications for its kinetic cooperativity (2011), FEBS J., 278, 2372-2386.
[Wolf 2011] Wolf, A.; Agnihotri, S.; Micallef, J.; Mukherjee, J.; Sabha, N.; Cairns, R.; Hawkins, C.; Guha, A. Hexokinase 2 is a key mediator of aerobic glycolysis and promotes tumor growth in human glioblastoma multiforme (2011), J. Exp. Med., 208, 313-326.
[Martinez 2014] Martinez, J.A.; Larion, M.; Conejo, M.S.; Porter, C.M.; Miller, B.G. Role of connecting loop I in catalysis and allosteric regulation of human glucokinase (2014), Protein Sci., 23, 915-922.
[Heneberg 2019] Heneberg, P. Redox regulation of hexokinases (2019), Antioxid. Redox Signal., 30, 415-442 .
[Tesinsky 2019] Tesinsky, M.; Simcikova, D.; Heneberg, P. First evidence of changes in enzyme kinetics and stability of glucokinase affected by somatic cancer-associated variations (2019), Biochim. Biophys. Acta Proteins Proteom., 1867, 213-218 .
[Liu 2020] Liu, Y.; Li, M.; Zhang, Y.; Wu, C.; Yang, K.; Gao, S.; Zheng, M.; Li, X.; Li, H.; Chen, L. Structure based discovery of novel hexokinase 2 inhibitors (2020), Bioorg. Chem., 96, 103609 .
[Nawaz 2018] Nawaz, M.H.; Ferreira, J.C.; Nedyalkova, L.; Zhu, H.; Carrasco-Lopez, C.; Kirmizialtin, S.; Rabeh, W.M. The catalytic inactivation of the N-half of human hexokinase 2 and structural and biochemical characterization of its mitochondrial conformation (2018), Biosci. Rep., 38, BSR20171666 .
[Wang 2017a] Wang, Z.; Shi, X.; Zhang, H.; Yu, L.; Cheng, Y.; Zhang, H.; Zhang, H.; Zhou, J.; Chen, J.; Shen, X.; Duan, W. Discovery of cycloalkyl-fused N-thiazol-2-yl-benzamides as tissue non-specific glucokinase activators Design, synthesis, and biological evaluation (2017), Eur. J. Med. Chem., 139, 128-152 .
[Bao 2018] Bao, F.; Yang, K.; Wu, C.; Gao, S.; Wang, P.; Chen, L.; Li, H. New natural inhibitors of hexokinase 2 (HK2) Steroids from Ganoderma sinense (2018), Fitoterapia, 125, 123-129 .
[Khan 2018] Khan, M.W.; Ding, X.; Cotler, S.J.; Clarke, M.; Layden, B.T. Studies on the tissue localization of HKDC1, a putative novel fifth hexokinase, in humans (2018), J. Histochem. Cytochem., 66, 385-392 .
[Yin 2019] Yin, X.; Choudhury, M.; Kang, J.H.; Schaefbauer, K.J.; Jung, M.Y.; Andrianifahanana, M.; Hernandez, D.M.; Leof, E.B. Hexokinase 2 couples glycolysis with the profibrotic actions of TGF-beta (2019), Sci. Signal., 12, eaax4067 .